2-trifluoromethyl-2'-methoxychalone
organism not stated, Comparative Toxicogenomics Database, MeSH C561055

2-trifluoromethyl-2'-methoxychalone results in increased expression of mRNA:
- NFE2L2 (PMID 21539383)
